EC 2.3.1.7, carnitine O-acetyltransferase (SABIO-RK enzyme)
Other names: acetyl-CoA:carnitine O-acetyltransferase; acetyl-CoA-carnitine O-acetyltransferase; acetylcarnitine transferase; carnitine acetyl coenzyme A transferase; carnitine acetylase; carnitine acetyltransferase; carnitine-acetyl-CoA transferase; CATC
Class: Transferases > Acyltransferases > Acyltransferases

Reactions measured:
- Acetyl-CoA + Carnitine <-> Coenzyme A + O-Acetyl-L-carnitine
- L-Carnitine + Octanoyl-CoA <-> Coenzyme A + L-Octanoylcarnitine
- L-Carnitine + Myristoyl-CoA <-> Coenzyme A + O-Myristoylcarnitine
- L-Carnitine + Hexanoyl-CoA <-> Coenzyme A + O-Hexanoylcarnitine
- L-Carnitine + Decanoyl-CoA <-> Coenzyme A + O-Decanoyl-L-carnitine
- L-Carnitine + Butanoyl-CoA <-> Coenzyme A + O-Butanoylcarnitine
- Acetyl-CoA + L-Carnitine <-> Coenzyme A + O-Acetyl-L-carnitine
- L-Carnitine + Propanoyl-CoA <-> Coenzyme A + O-Propanoylcarnitine